AR-R 17779
Homo sapiens, Comparative Toxicogenomics Database, MeSH C408128

Effects on cell and tissue processes:
- AR-R 17779 results in increased cell population proliferation, in Cell Line, Tumor (PMID 16790237)
- Mecamylamine inhibits the reaction [AR-R 17779 results in increased cell population proliferation], in Cell Line, Tumor (PMID 16790237)
- methyllycaconitine inhibits the reaction [AR-R 17779 results in increased cell population proliferation], in Cell Line, Tumor (PMID 16790237)
- [1-(5-chloro-2,4-dimethoxyphenyl)-3-(5-methylisoxazol-3-yl)urea co-treated with AR-R 17779] affects cellular calcium ion homeostasis, in Mesencephalon, Cell Line (PMID 33778899)
- 1-(5-chloro-2,4-dimethoxyphenyl)-3-(5-methylisoxazol-3-yl)urea inhibits the reaction [AR-R 17779 affects cellular calcium ion homeostasis], in Mesencephalon, Cell Line (PMID 33778899)
